A compound

Properties:
Formula: (C8H13NO5)n

Reactions:
this compound + H2O <=> N-Acetyl-D-glucosamine + this compound (R01206, EC 3.2.1.14, 3.2.1.231)
this compound + n H2O <=> Chitosan + n Acetate (R02333, EC 3.5.1.41)
this compound + H2O <=> Chitobiose + this compound (R02334, EC 3.2.1.14)
UDP-N-acetyl-alpha-D-glucosamine + this compound <=> UDP + this compound (R02335, EC 2.4.1.16)
Chitin(n+m) + Reduced acceptor + Oxygen <=> [(1->4)-N-Acetyl-beta-D-glucosaminyl]n-(1->4)-N-acetyl-2-deoxy-2-amino-D-glucono-1,5-lactone + Chitin(m) + Acceptor + H2O (R11660, EC 1.14.99.53)

Pathways:
Amino sugar and nucleotide sugar metabolism (map00520)
Metabolic pathways (map01100)

This compound is Chitin.
KEGG compound C00461
Also called: beta-1,4-Poly-N-acetyl-D-glucosamine; [1,4-(N-Acetyl-beta-D-glucosaminyl)]n; [1,4-(N-Acetyl-beta-D-glucosaminyl)]n+1

Comment:
Same as: G10483

Cross-references:
CAS: 1398-61-4
PubChem: 3745
ChEBI: 17029
J-GLOBAL: J209.135F
